Organism: Homo sapiens
Assembly: Heterodimer

Components:
1. SLC5A2 (Sodium/glucose cotransporter 2, UniProt P31639), 1 copy
2. PDZK1IP1 (PDZK1-interacting protein 1, UniProt Q13113), 1 copy

Disease: Familial Renal Glucosuria (FRG) is characterized by the presence of persistent isolated glucosuria in the absence of both generalized proximal tubular dysfunction and hyperglycemia. FRG is usually considered a benign entity as most patients are not affected by severe clinical consequences. Polyuria and enuresis and later a mild growth and pubertal maturation delay are the only manifestations that have been reported during a follow-up period of 30 years. Episodic dehydration and ketosis during pregnancy and starvation and an increased incidence of urinary tract infections have occasionally been reported in severe cases. FRG is caused by loss-of-function mutations in the gene SLC5A2 [MONDO:0009297].
Rhea reactions: RHEA:70571
PDB structures: 7VSI, 7YNJ, 7YNK, 8HDH, 8HB0, 8HG7, 8HIN, 8HEZ
EMDB maps: EMD-31558, EMD-33963, EMD-33964, EMD-34673, EMD-34610, EMD-34737, EMD-34823, EMD-34705
Evidence: physical interaction evidence used in manual assertion (ECO:0000353); intact:EBI-50434818
References: PMID 37217492, PMID 38057552, PMID 34880493

Complex: SGLT2-MAP17 glucose cotransporter complex
Complex Portal accession: CPX-8879
Also called: SGLT2-MAP17 sugar transporter complex

Na+-coupled sugar simporter that actively transports D-glucose at the plasma membrane and is responsible for reabsorption of glucose in the kidney proximal tubules after filtration through the glomerulus. SGLT2/SLC5A2 binds a single Na2+ ion and undergoes a resulting conformational change which enablies the protein to bind one sugar molecule.

Properties: Na+-sugar symport involves a conformational equilibrium between outward-facing and inward-facing protein conformations, through opening and closing of external and internal barriers composed by hydrophobic side-chains of inner transmembrane helices. Na+ binding to the outward-facing conformation is required to open an external gate and consequently allow the sugar to reach its substrate-binding site; then, the outer gate closes, blocking the sugar into the binding pocket, and subsequently the opening of an inner gate allows both Na+ and sugar to reach the cytoplasm. Finally, the inner gate closes and the protein isomerizes to its initial conformation. MAP17 /PDZK1IP1 helps to form a fixed scaffold that stabilizes SGLT2 in th eplasma membrane..

Gene Ontology: glucose binding (GO:0005536); transmembrane transporter complex (GO:1902495); sodium ion binding (GO:0031402); D-glucose transmembrane transporter activity (GO:0055056); glucose import across plasma membrane (GO:0098708)